lychnose and isolychnose biosynthesis (MetaCyc pathway; reactions matched in BKMS-react)

1. alpha-D-galactosyl-(1->3)-1D-myo-inositol + sucrose = myo-inositol + raffinose
   enzyme: galactinol-sucrose galactosyltransferase (EC 2.4.1.82) [Arabidopsis thaliana RFS1, RFS2, RFS4, RFS5, RFS6]
   note: natural substrates
   ids: KEGG R02411,R06071; MetaCyc 2.4.1.82-RXN; SABIO-RK 2349; BRENDA BR47525
2. UDP-alpha-D-galactose + myo-inositol = UDP + O-alpha-D-galactosyl-(1->3)-1D-myo-inositol
   enzyme: inositol 3-alpha-galactosyltransferase (EC 2.4.1.123) [Arabidopsis thaliana GOLS1, GOLS2, GOLS3, GOLS4, GOLS5, GOLS6, GOLS7, GOLS10]
   note: natural substrates
   ids: KEGG R01192,R06214; MetaCyc 2.4.1.123-RXN; BRENDA BR47555
3. 2 raffinose = 1F-alpha-D-galactosylraffinose + sucrose
   enzyme: raffinose-raffinose alpha-galactosyltransferase (EC 2.4.1.166)
   note: natural substrates
   ids: KEGG R00039,R06139; MetaCyc RXN-11490; BRENDA BR44170
4. raffinose + raffinose = isolychnose + sucrose
   enzyme: raffinose-raffinose alpha-galactosyltransferase (EC 2.4.1.166)
   note: natural substrates
   ids: KEGG R08616; MetaCyc RXN-15224; BRENDA BS322167
Gene names in square brackets are Swiss-Prot proteins with that EC number.